Organism: Mus musculus
Source: CORUM 5.0

Subunits:
Pcdha4
Pcdhgb4

Complex: Pcdhga1-Pcdhgb4 complex